A lipid-related gene of Rattus norvegicus (LIPID MAPS Proteome Database).

EC Number: 1.3.3.6
Summary: targeted to the peroxisome; hepatic expression is not altered in the presence of peroxisome proliferators [RGD, Feb 2006]
Catalytic Activity: Acyl-CoA + O(2) = trans-2,3-dehydroacyl-CoA + H(2)O(2).
Cofactor: Name=FAD; Xref=ChEBI:CHEBI:57692;
Function: Oxidizes the CoA-esters of 2-methyl-branched fatty acids
Pathway: Lipid metabolism; peroxisomal fatty acid beta-oxidation.
Similarity: Belongs to the acyl-CoA oxidase family
Subcellular Location: Peroxisome.
Tissue Specificity: Most abundant in liver, kidney, lung, and testis. Present in all tissues tested.
KEGG pathways: alpha-Linolenic acid metabolism; beta-Oxidation; Biosynthesis of unsaturated fatty acids; cAMP signaling pathway; Fatty acid degradation; Fatty acid metabolism; Metabolic pathways; Peroxisome; PPAR signaling pathway
GO function: acyl-CoA dehydrogenase activity (IEA); fatty acid binding (IDA); flavin adenine dinucleotide binding (IDA); pristanoyl-CoA oxidase activity (IDA)
GO process: fatty acid beta-oxidation using acyl-CoA oxidase (IDA)
GO component: peroxisome (IDA)
Domains: Acyl-CoA dehydrogenase/oxidase C-terminal; Acyl-CoA dehydrogenase/oxidase, N-terminal and middle domain; Acyl-CoA oxidase; Acyl-CoA oxidase, C-terminal; Acyl-CoA oxidase/dehydrogenase, central domain

Name of this entry: Acox3, acyl-CoA oxidase 3, pristanoyl (Rattus norvegicus).